Class: catalytic receptor

Ligands:
- Endogenous: cellular communication network factor 3 [CCN3] (binding; pKd 8.0; human; PMID 12695522)
- Endogenous: periostin [POSTN] (binding; human; PMID 12235007)
- TP508 (activator, activation; pKd 7.9; human; PMID 20508901)
- CWHM12 (antagonist; pIC50 9.1; human; PMID 24216753)
- GSK2603566A (antagonist; pIC50 8.4; human; PMID 31497959)
- P11 (antagonist; pIC50 11.6; human; PMID 15634795)
- cilengitide (antagonist; pIC50 8.5; human; PMID 11855984)
- echistatin (antagonist; pIC50 11.7; human; PMID 15634795)
- etaracizumab (antibody, binding, selective; pKd 6.3; human)
- risuteganib (inhibitor, inhibition, non-selective; human)

Target: integrin αVβ3
Family: Integrins
Subunits: integrin, alpha V subunit|integrin, beta 3 subunit (platelet glycoprotein IIIa, antigen CD61)